A KEGG ortholog group

Functional classification
  KEGG Orthology (KO) > Brite Hierarchies > Viral protein families > Viral proteins
  Enzymes > 2. Transferases > 2.7  Transferring phosphorus-containing groups > 2.7.7  Nucleotidyltransferases > 2.7.7.7  DNA-directed DNA polymerase
  Viral proteins > dsDNA viruses (phages) > Other phage
  DNA polymerases [br01612.html] > DNA polymerases in prokaryotes, eukaryotes and viruses

This ortholog is Salasmaviridae DNA polymerase.
KEGG ortholog K21237
Symbol: gp2
EC: 2.7.7.7

Cross-references
  GO: 0003887

References
  Blanco L and Salas M. Replication of phage phi 29 DNA with purified terminal protein and DNA polymerase: synthesis of full-length phi 29 DNA. Proc Natl Acad Sci U S A 82:6404-8 (1985) PMID:3863101
